NnrR regulon
Rhodospirillum centenum SW, RegPrecise 3

Biological process: Denitrification
Effector: Nitric oxide
Regulator family: CRP
Regulator locus tag: RC1_3977
Regulog: NnrR - Rhodospirillales
Regulator type: Transcription factor
Regulation mode: activator
Size: 4 genes in 3 operons
Method: comparative genomics reconstruction; positions are relative to the first gene's start codon

Regulated operons:
- nnrS-nnrR. Site: ACTTGCCCGCGGACAAAG at -74 (score 4.2). Genes: nnrS (RC1_3978): NnrS protein involved in response to NO; nnrR (RC1_3977): Nitric oxide -responding transcriptional regulator NnrR (Crp/Fnr family).
- dnrN. Sites: CTTTGTCCGCGGACAACC at -166 (score 4.5); GTTTGCGCGCCGACAAAG at -94 (score 4.8). Genes: dnrN (RC1_3975): Nitric oxide-dependent regulator DnrN or NorA.
- norB. Sites: CTTTGTCGGCGCGCAAAC at -196 (score 4.8); GGTTGTCCGCGGACAAAG at -124 (score 4.5). Genes: norB (RC1_3976): Nitric-oxide reductase (EC 1.7.99.7), quinol-dependent.
